MNXR158732: Acyl Coenzyme A:Cholesterol O-Acyltransferase

Reaction: Cholesterol-Ester-9-Octa + CoA = (9E)-octadecenoyl-CoA + cholesterol
Not balanced or not checked.
Compounds:
- Cholesterol-Ester-9-Octa (MNXM1092259; biggM:M01486)
- CoA (MNXM727276; chebi:57287), C21H32N7O16P3S, charge -4, SMILES CC(C)(COP(=O)([O-])OP(=O)([O-])OC[C@H]1O[C@@H](N2C=NC3=C2N=CN=C3N)[C@H](O)[C@@H]1OP(=O)([O-])[O-])[C@@H](O)C(=O)NCCC(=O)NCCS
- (9E)-octadecenoyl-CoA (MNXM1364156; chebi:77537), C39H64N7O17P3S, charge -4, SMILES CCCCCCCC/C=C/CCCCCCCC(=O)SCCNC(=O)CCNC(=O)[C@H](O)C(C)(C)COP(=O)([O-])OP(=O)([O-])OC[C@H]1O[C@@H](N2C=NC3=C2N=CN=C3N)[C@H](O)[C@@H]1OP(=O)([O-])[O-]
- cholesterol (MNXM726122; chebi:16113), C27H46O, charge 0, SMILES CC(C)CCC[C@@H](C)[C@H]1CC[C@H]2[C@@H]3CC=C4C[C@@H](O)CC[C@]4(C)[C@H]3CC[C@]12C

The same reaction in each source database:
- BiGG HMR_3642 (Acyl Coenzyme A:Cholesterol O-Acyltransferase): Coenzyme A + Cholesterol-Ester-9-Octa = Chsterol c + 9E-Octadecenoic Acid
